Kinetic measurements of one enzymatic reaction
Arabidopsis thaliana: D-aminoacyl-tRNA deacylase (EC 3.1.1.96), GEK1 (Q9ZPQ3). Source: GEK1, a gene product of Arabidopsis thaliana involved in ethanol tolerance, is a D-aminoacyl-tRNA deacylase (PMID 17251192).
  forward direction; cofactor Zn2+; rate law Michaelis-Menten; recombinant; 28 °C; concentration(D-Tyrosyl-tRNA(Tyr)) 1e-07 to 4e-06 M, Km(D-Tyrosyl-tRNA(Tyr)) 1.1e-06 ± 1e-07 M, concentration(unknown compound) 3e-12 to 6e-12 M, concentration(Zn2+) 4e-05 M, kcat 300 ± 12 s^-1, specific enz. activity 12.7 ± 1.2 s^-1
Escherichia coli: D-aminoacyl-tRNA deacylase (EC 3.1.1.96), dtd (P0A6M4). Source: GEK1, a gene product of Arabidopsis thaliana involved in ethanol tolerance, is a D-aminoacyl-tRNA deacylase (PMID 17251192).
  forward direction
Pyrococcus abyssi: D-aminoacyl-tRNA deacylase (EC 3.1.1.96), dtdA (Q9V2R8). Source: GEK1, a gene product of Arabidopsis thaliana involved in ethanol tolerance, is a D-aminoacyl-tRNA deacylase (PMID 17251192).
  forward direction; cofactor Zn2+

Reaction: H2O + D-Tyrosyl-tRNA(Tyr) <-> D-Tyrosine + tRNA(Tyr) (SABIO-RK)